PDGFR-alpha (PDGF receptor - alpha homodimer)
Signalling relations curated in SPIKE. Organism: Homo sapiens.
Homodimer of PDGF receptor alpha 
THE JOURNA OF biological chmistry
Val. 269, pp. 32023-32026 (1994)

- Complex with members: PDGFRA